Pathway: biotin biosynthesis
Organism: Bacillus cereus (strain ZK / E33L)

Class: Cofactor biosynthesis

Member: Putative 8-amino-7-oxononanoate synthase, gene bioF (BCE33L3873), UniProt Q635G4, EC 2.3.1.47
  6-carboxyhexanoyl-[ACP] + L-alanine + H(+) = (8S)-8-amino-7-oxononanoate + holo-[ACP] + CO2 [RHEA:42288]
  Cofactors: pyridoxal 5'-phosphate
  Function: Catalyzes the decarboxylative condensation of pimeloyl-[acyl-carrier protein] and L-alanine to produce 8-amino-7-oxononanoate (AON), [acyl-carrier protein], and carbon dioxide.

Sub-pathway: biotin from 7,8-diaminononanoate
Step 1 of 2: ATP-dependent dethiobiotin synthetase BioD, gene bioD (BCE33L3874), UniProt Q635G3, EC 6.3.3.3
  (7R,8S)-7,8-diammoniononanoate + CO2 + ATP = (4R,5S)-dethiobiotin + ADP + phosphate + 3 H(+) [RHEA:15805]
  Cofactors: Mg(2+)
  Location: Cytoplasm
  Function: Catalyzes a mechanistically unusual reaction, the ATP-dependent insertion of CO2 between the N7 and N8 nitrogen atoms of 7,8-diaminopelargonic acid (DAPA, also called 7,8-diammoniononanoate) to form a ureido ring.
  Evidence for the pathway: by sequence model
Step 2 of 2: Biotin synthase, gene bioB (BCE33L3870), UniProt Q635G7, EC 2.8.1.6
  (4R,5S)-dethiobiotin + (sulfur carrier)-SH + 2 reduced [2Fe-2S]-[ferredoxin] + 2 S-adenosyl-L-methionine = (sulfur carrier)-H + biotin + 2 5'-deoxyadenosine + 2 L-methionine + 2 oxidized [2Fe-2S]-[ferredoxin] [RHEA:22060]
  Cofactors: [4Fe-4S] cluster, [2Fe-2S] cluster
  Evidence for the pathway: by sequence model
